Trimetazidine
Oryctolagus cuniculus, Comparative Toxicogenomics Database, MeSH D014292

Interactions in context:
- [Trimetazidine co-treated with Acetylcysteine co-treated with Ascorbic Acid co-treated with Insulin] inhibits the reaction [aluminum phosphide results in increased expression of NOS2 protein] (PMID 34665895)

Effects on cell and tissue processes:
- [Trimetazidine co-treated with Acetylcysteine co-treated with Ascorbic Acid co-treated with Insulin] inhibits the reaction [aluminum phosphide results in increased collagen fibril organization], in Liver (PMID 34665895)
- [Trimetazidine co-treated with Acetylcysteine co-treated with Ascorbic Acid co-treated with Insulin] inhibits the reaction [aluminum phosphide results in increased collagen fibril organization], in Heart (PMID 34665895)
- [Trimetazidine co-treated with Acetylcysteine co-treated with Ascorbic Acid co-treated with Insulin] inhibits the reaction [aluminum phosphide affects regulation of heart rate], in Cardiovascular System (PMID 34665895)
